MNXR174576: Mg2+-ATPase

Reaction: H(+) [side 1] + 1-stearoyl-2-linoleoyl-sn-glycero-3-phosphoethanolamine zwitterion [side 2] + ADP [side 1] + phosphate [side 1] = 1-stearoyl-2-linoleoyl-sn-glycero-3-phosphoethanolamine zwitterion [side 1] + ATP [side 1] + H2O [side 1]
Mass and charge balanced. Transport between compartments.
Compounds:
- H(+) (MNXM1; mnx:PROTON), H, charge 1, SMILES [H+]
- 1-stearoyl-2-linoleoyl-sn-glycero-3-phosphoethanolamine zwitterion (MNXM32534; chebi:133599), C41H78NO8P, charge 0, SMILES CCCCC/C=C\C/C=C\CCCCCCCC(=O)O[C@H](COC(=O)CCCCCCCCCCCCCCCCC)COP(=O)([O-])OCC[NH3+]
- ADP (MNXM40333; chebi:456216), C10H12N5O10P2, charge -3, SMILES NC1=NC=NC2=C1N=CN2[C@@H]1O[C@H](COP(=O)([O-])OP(=O)([O-])[O-])[C@@H](O)[C@H]1O
- phosphate (MNXM9; chebi:43474), HO4P, charge -2, SMILES [H]OP(=O)([O-])[O-]
- ATP (MNXM3; chebi:30616), C10H12N5O13P3, charge -4, SMILES NC1=NC=NC2=C1N=CN2[C@@H]1O[C@H](COP(=O)([O-])OP(=O)([O-])OP(=O)([O-])[O-])[C@@H](O)[C@H]1O
- H2O (WATER; mnx:WATER), H2O, charge 0, SMILES [H]O[H]
EC numbers: 3.6.3.1 (Transferred entry: 7.6.2.1)

The same reaction in each source database:
- ModelSEED rxn18249 (Mg2+-ATPase; 3.6.3.1-RXN.ce.metaexp.CPD-8290_CPD-8290; ATP phosphohydrolase (phospholipid-flipping); aminophospholipid-transporting ATPase; flippase; phospholipid-translocating ATPase): H2O [inside] + ATP [inside] + 1-18:0-2-18:2-phosphatidylethanolamine [inside] = ADP [inside] + Phosphate [inside] + H+ [inside] + 1-18:0-2-18:2-phosphatidylethanolamine [outside]
